Neutrophil Extracellular Traps in Tumor Metastasis: Pathological Functions and Clinical Applications
Neutrophil Extracellular Traps in Tumor Metastasis: Pathological Functions and Clinical Applications. Qian Chen, et al. Cancers (Basel). 2021 Jun;13(11):2832. PMC8200981, F1

Neutrophil extracellular trap (NET)-associated molecular mechanisms’ function in tumor metastasis. NETs act as scaffolds mediating the capture of cancer cells and providing a microenvironment that can bring protumorigenic proteins close to cancer cells. HMGB1, a highly conserved DNA binding protein, is one of the components of NETs. NETs trigger HMGB1 release and activate TLR9-dependent pathways in cancer cells. The tumorigenic effects of TLR9 depend on NF-κB-mediated upregulation of IL-6 expression and activation of a cascade of intracellular growth signaling pathways, including MAP kinase pathways. NE released from NETs activates TLR-4 on cancer cells, leading to PGC-1α upregulation, increased mitochondrial biogenesis and accelerated growth. NETs trap circulating tumor cells via β1-integrin-mediated interactions. NE and MMP-9 sequentially cut laminin, an important component of the ECM, revealing an epitope that triggers the proliferation of dormant cancer cells through integrin activation and FAK/ERK/MLCK/YAP signaling. Furthermore, the transmembrane protein CCDC25 is a NET DNA receptor on cancer cells that senses extracellular DNA and subsequently activates the ILK-β-parvin pathway to enhance cell motility. In turn, certain factors secreted by many primary tumors have been shown to promote NET formation, such as cytokines (HIF-1α, IL-8, G-CSF, GROα, GROβ), proteases (CTSCs) and exosomes. During these processes, targets for therapies have been postulated, and interfering drugs (blue arrows) have already been used in clinical practice or are under investigation in vivo.

Automatic matches of the figure's words to Homo sapiens gene names (unchecked): MPO, MYD88, TLR9, HMGB1, MMP9, TLR4, CTSC, ILK, RAC1
Automatic matches of the figure's words to Mus musculus gene names (unchecked): Mpo, pad, Myd88, Tlr9, Hmgb1, Mmp9, Tlr4, Ctsc, Ilk, Rac1
